Pathway: UMP biosynthesis via salvage pathway
Organism: Staphylococcus aureus (strain NCTC 8325 / PS 47)

Class: Pyrimidine metabolism

Sub-pathway: UMP from uracil
Step 1 of 1: Uracil phosphoribosyltransferase, gene upp (SAOUHSC_02353), UniProt Q2FWE6, EC 2.4.2.9
  UMP + diphosphate = 5-phospho-alpha-D-ribose 1-diphosphate + uracil [RHEA:13017]
  Cofactors: Mg(2+)
  Regulation: Allosterically activated by GTP.
  Evidence for the pathway: by sequence model

Sub-pathway: UMP from uridine
Step 1 of 1: Uridine kinase, gene udk (SAOUHSC_01715), UniProt Q2FXW6, EC 2.7.1.48
  uridine + ATP = UMP + ADP + H(+) [RHEA:16825]
  cytidine + ATP = CMP + ADP + H(+) [RHEA:24674]
  Location: Cytoplasm
  Evidence for the pathway: by sequence model
